Pentose phosphate pathway in Francisella tularensis subsp. tularensis (strain SCHU S4 / Schu 4)

Class: Carbohydrate degradation

Sub-pathway: D-ribose 5-phosphate from D-ribulose 5-phosphate (non-oxidative stage)
Step 1 of 1: Ribose-5-phosphate isomerase A, gene rpiA (FTT_1208), UniProt Q5NFM5, EC 5.3.1.6
  aldehydo-D-ribose 5-phosphate = D-ribulose 5-phosphate [RHEA:14657]
  Evidence for the pathway: by sequence model
